Data on one enzyme class from the literature (BRENDA) (part 2 of 10)

Morpeth, F.F.; Dickinson, F.M. Some properties of pig kidney-cortex aldehyde reductase (1980), Biochem. J., 191, 619-626.
Organisms: Homo sapiens, Rattus norvegicus, Sus scrofa
Inhibitors (-): 5,5'-dithiobis-(2-nitrobenzoate) [Sus scrofa]
Specific activity: 21 µmol/min/mg [Sus scrofa]
Source tissue: kidney [Homo sapiens, Rattus norvegicus]; kidney (cortex) [Sus scrofa]; liver [Homo sapiens, Rattus norvegicus, Sus scrofa]
Subunits: monomer [Homo sapiens, Rattus norvegicus]; monomer (1 * 41700, SDS-PAGE) [Sus scrofa]
Molecular weight: 28500 Da (gel filtration, reductase I) [Sus scrofa]; 30000 Da [Homo sapiens, Sus scrofa]; 33000 Da [Rattus norvegicus, Sus scrofa]; 35000 Da [Homo sapiens]; 35000 Da (liver enzyme, reductase II, gel filtration) [Sus scrofa]; 36200 Da (gel filtration) [Homo sapiens]; 38800 Da (gel filtration) [Rattus norvegicus]; 41700 Da (1 * 41700, SDS-PAGE) [Sus scrofa]; 43700 Da (sedimentation equilibrium) [Sus scrofa]
Storage: 0-4°C stable for 2 or 3 weeks in 44 mM sodium phosphate buffer, pH 7 [Sus scrofa]; 0-4°C stable for 2-3 months as an (NH4)2SO4 precipitate [Sus scrofa]

Turner, A.J.; Hryszko, J. Isolation and characterization of rat liver aldehyde reductase (1980), Biochim. Biophys. Acta, 613, 256-265.
Organisms: Rattus norvegicus, Sus scrofa
Natural substrates and products: D-glucuronate + NADPH <=> L-gulonate + NADP+ [Rattus norvegicus, Sus scrofa]; D-glyceraldehyde + NADPH + H+ <=> glycerol + NADP+ [Rattus norvegicus, Sus scrofa]; L-glyceraldehyde + NADPH <=> glycerol + NADP+ [Rattus norvegicus, Sus scrofa]; L-gulonic acid + NADP+ <=> D-glucuronic acid + NADPH [Rattus norvegicus, Sus scrofa]
Substrates and products: 3-pyridinecarboxaldehyde + NADPH <=> 3-pyridinemethanol + NADP+ [Rattus norvegicus, Sus scrofa]; benzaldehyde + NADPH <=> benzyl alcohol + NADP+ [Rattus norvegicus, Sus scrofa]; chloral hydrate + NADPH -> ? + NADP+ [Rattus norvegicus]; D-glucuronate + NADPH -> L-gulonate + NADP+ [Rattus norvegicus, Sus scrofa]; D-xylose + NADPH -> ? + NADP+ [Rattus norvegicus, Sus scrofa]; glycerol + NADP+ -> DL-glyceraldehyde + NADPH + H+ [Rattus norvegicus]; L-gulonic acid + NADPH <=> D-glucuronic acid + NADP+ [Rattus norvegicus, Sus scrofa]; p-carboxybenzaldehyde + NADPH <=> p-carboxybenzyl alcohol + NADP+ [Rattus norvegicus, Sus scrofa]; p-hydroxyphenylacetaldehyde + NADPH + H+ <=> p-hydroxyphenylethanol + NADP+ [Rattus norvegicus, Sus scrofa]; p-hydroxyphenylglycolaldehyde + NADPH <=> 4-hydroxyphenylethylalcohol + NADP+ [Rattus norvegicus, Sus scrofa]; p-nitrobenzaldehyde + NADPH <=> p-nitrobenzylalcohol + NADP+ [Rattus norvegicus, Sus scrofa]
Activators (+): adenosine [Rattus norvegicus]; Trifluperazine [Rattus norvegicus]
Inhibitors (-): 2',5'-ADP [Rattus norvegicus]; 2,4-dimethylglutaric acid [Rattus norvegicus]; 3,3'-tetramethylenglutaric acid [Rattus norvegicus]; 3,3-dimethylglutaric acid [Rattus norvegicus]; Alrestatin (AY22,284A) [Rattus norvegicus]; Blue dextran [Rattus norvegicus]; Cibacron blue F3GA [Rattus norvegicus]; morin [Rattus norvegicus]; Phenobarbital [Rattus norvegicus, Sus scrofa]; Procion Reed HE3B [Rattus norvegicus]; quercetin [Rattus norvegicus, Sus scrofa]
KM: 0.031 mM for p-Carboxybenzaldehyde [Rattus norvegicus]; 0.059 mM for p-hydroxyphenylglycolaldehyde [Rattus norvegicus]; 0.23 mM for p-nitrobenzaldehyde [Rattus norvegicus]; 0.26 mM for pyridine 3-aldehyde [Rattus norvegicus]; 0.91 mM for p-hydroxyphenylacetaldehyde [Rattus norvegicus]; 1.3 mM for DL-glyceraldehyde [Rattus norvegicus]; 2.2 mM for D-glucuronate [Rattus norvegicus]; 4.5 mM for benzaldehyde [Rattus norvegicus]; 29 mM for Chloral hydrate [Rattus norvegicus]; 670 mM for D-xylose [Rattus norvegicus]
Localisation: cytosol [Rattus norvegicus]
Source tissue: brain [Rattus norvegicus, Sus scrofa]; kidney [Rattus norvegicus, Sus scrofa]; liver [Rattus norvegicus, Sus scrofa]
Application: medicine [Sus scrofa]; medicine (ability of aldehyde reductase from liver to reduce certain cancer chemotherapeutic antibiotics suggested a role for this enzyme in drug metabolism) [Rattus norvegicus]

Rivett, A.J.; Smith, I.L.; Tipton, K.F. Purification of the high-Km aldehyde reductase from rat brain and liver and from ox brain (1981), Biochem. J., 197, 473-481.
Organisms: Bos taurus, Cricetinae, Homo sapiens, Mus musculus, Rattus norvegicus
Natural substrates and products: D-glucuronate + NADPH <=> L-gulonate + NADP+ [Mus musculus, Homo sapiens, Rattus norvegicus, Bos taurus]; D-glyceraldehyde + NADPH + H+ <=> glycerol + NADP+ [Mus musculus, Homo sapiens, Rattus norvegicus]; L-glyceraldehyde + NADPH <=> glycerol + NADP+ [Mus musculus, Homo sapiens, Rattus norvegicus]; L-gulonic acid + NADP+ <=> D-glucuronic acid + NADPH [Rattus norvegicus, Bos taurus]; succinic semialdehyde + NADPH + H+ <=> 4-hydroxybutyrate + NADP+ [Homo sapiens, Rattus norvegicus, Bos taurus]
Substrates and products: 3-pyridinecarboxaldehyde + NADPH <=> 3-pyridinemethanol + NADP+ [Homo sapiens, Rattus norvegicus]; 3-pyridinecarboxaldehyde + NADPH -> 3-pyridinemethanol + NADP+ [Bos taurus]; D-glucuronate + NADPH -> L-gulonate + NADP+ [Mus musculus, Homo sapiens, Rattus norvegicus, Bos taurus]; glycerol + NADP+ -> DL-glyceraldehyde + NADPH + H+ [Rattus norvegicus]; L-gulonic acid + NADPH <=> D-glucuronic acid + NADP+ [Rattus norvegicus, Bos taurus]; p-nitrobenzaldehyde + NADPH <=> p-nitrobenzylalcohol + NADP+ [Homo sapiens, Rattus norvegicus, Bos taurus]; succinic semialdehyde + NADPH + H+ <=> 4-hydroxybutyrate + NADP+ [Cricetinae]
Inhibitors (-): chlorpromazine [Bos taurus, Rattus norvegicus]
KM: 0.003-0.005 mM for NADPH [Rattus norvegicus]; 0.037 mM for Succinic semialdehyde [Cricetinae]; 0.08 mM for p-nitrobenzaldehyde [Rattus norvegicus]; 0.13 mM for Succinic semialdehyde [Rattus norvegicus]; 1.5 mM for DL-glyceraldehyde [Rattus norvegicus]; 4.5 mM for D-glucuronate [Rattus norvegicus]; 10.9 mM for Succinic semialdehyde (liver enzyme) [Rattus norvegicus]
Specific activity: 9.59 µmol/min/mg (high-Km aldehyde reductase from brain) [Rattus norvegicus]
Source tissue: brain [Mus musculus, Homo sapiens, Rattus norvegicus, Bos taurus, Cricetinae]; liver [Mus musculus, Homo sapiens, Rattus norvegicus, Bos taurus, Cricetinae]
Subunits: monomer [Homo sapiens, Rattus norvegicus, Bos taurus]
Molecular weight: 30000-40000 Da [Rattus norvegicus]
pH range: 5.8-8 [Rattus norvegicus]
pH stability: 6-8 [Rattus norvegicus]
Thermal stability: 40-50 °C (at 40°C for 10 min enzyme retains about 90% of its activity towards D-glucuronate, after 10 min at 50% activity decreases to less than 5%) [Rattus norvegicus]
Storage: 0°C when stored frozen there is negligible loss of activity after 6 months, but repeated freezing and thawing results in loss of activity [Rattus norvegicus]; 4°C loses activity only slowly over several weeks [Rattus norvegicus]

Sawada, H.; Hara, A.; Nakayama, T.; Hayashibara, M. Kinetic mechanisms in the reduction of aldehydes and ketones catalyzed by rabbit liver aldehyde reductases and hydroxysteroid dehydrogenases (1982), J. Biochem., 92, 185-191.
Organisms: Bos taurus, Homo sapiens, Oryctolagus cuniculus, Rattus norvegicus, Sus scrofa
Natural substrates and products: D-glucuronate + NADPH <=> L-gulonate + NADP+ [Homo sapiens, Rattus norvegicus, Sus scrofa, Bos taurus, Oryctolagus cuniculus]; D-glyceraldehyde + NADPH + H+ <=> glycerol + NADP+ [Homo sapiens, Rattus norvegicus, Sus scrofa, Oryctolagus cuniculus]; L-glyceraldehyde + NADPH <=> glycerol + NADP+ [Homo sapiens, Rattus norvegicus, Sus scrofa, Oryctolagus cuniculus]; L-gulonic acid + NADP+ <=> D-glucuronic acid + NADPH [Rattus norvegicus, Sus scrofa, Bos taurus, Oryctolagus cuniculus]; succinic semialdehyde + NADPH + H+ <=> 4-hydroxybutyrate + NADP+ [Homo sapiens, Rattus norvegicus, Sus scrofa, Bos taurus, Oryctolagus cuniculus]
Substrates and products: 3-pyridinecarboxaldehyde + NADPH <=> 3-pyridinemethanol + NADP+ [Homo sapiens, Rattus norvegicus, Sus scrofa, Oryctolagus cuniculus]; 3-pyridinecarboxaldehyde + NADPH -> 3-pyridinemethanol + NADP+ [Bos taurus]; 4-benzoylpyridine + ? <=> ? [Oryctolagus cuniculus]; 4-pyridinecarboxaldehyde + NADPH <=> 4-pyridinemethanol + NADP+ [Rattus norvegicus, Sus scrofa, Oryctolagus cuniculus]; D-glucuronate + NADPH -> L-gulonate + NADP+ [Homo sapiens, Rattus norvegicus, Sus scrofa, Bos taurus, Oryctolagus cuniculus]; L-gulonic acid + NADPH <=> D-glucuronic acid + NADP+ [Rattus norvegicus, Sus scrofa, Bos taurus, Oryctolagus cuniculus]; p-nitrobenzaldehyde + NADPH <=> p-nitrobenzylalcohol + NADP+ [Homo sapiens, Rattus norvegicus, Sus scrofa, Bos taurus, Oryctolagus cuniculus]
Inhibitors (-): Cibacron blue F3GA (dead-end inhibitor) [Oryctolagus cuniculus]; Cibacron blue F3GA [Rattus norvegicus]; phenylpyruvic acid (low-molecular weight aldehyde reductase, noncompetitively inhibition) [Oryctolagus cuniculus]
Localisation: cytosol [Homo sapiens, Rattus norvegicus, Bos taurus, Oryctolagus cuniculus]
Source tissue: brain [Homo sapiens, Rattus norvegicus, Sus scrofa, Bos taurus, Oryctolagus cuniculus]; kidney [Homo sapiens, Rattus norvegicus, Sus scrofa, Bos taurus, Oryctolagus cuniculus]; liver [Homo sapiens, Rattus norvegicus, Sus scrofa, Bos taurus, Oryctolagus cuniculus]

Flynn, T.G. Aldehyde reductases: Monomeric NADPH-dependent oxidoreductases with multifunctional potential (1982), Biochem. Pharmacol., 31, 2705-2712.
Organisms: Cavia porcellus, Drosophila melanogaster, Homo sapiens, Mus musculus, Oryctolagus cuniculus, Rattus norvegicus, Saccharomyces cerevisiae, Sus scrofa
Natural substrates and products: D-glucuronate + NADPH <=> L-gulonate + NADP+ [Cavia porcellus, Mus musculus, Homo sapiens, Rattus norvegicus, Sus scrofa, Oryctolagus cuniculus]; D-glyceraldehyde + NADPH + H+ <=> glycerol + NADP+ [Cavia porcellus, Mus musculus, Homo sapiens, Rattus norvegicus, Sus scrofa, Oryctolagus cuniculus]; L-gulonic acid + NADP+ <=> D-glucuronic acid + NADPH [Rattus norvegicus, Sus scrofa, Oryctolagus cuniculus]; succinic semialdehyde + NADPH + H+ <=> 4-hydroxybutyrate + NADP+ [Homo sapiens, Rattus norvegicus, Sus scrofa, Oryctolagus cuniculus]
Substrates and products: 3-pyridinecarboxaldehyde + NADPH <=> 3-pyridinemethanol + NADP+ [Cavia porcellus, Homo sapiens, Rattus norvegicus, Sus scrofa, Oryctolagus cuniculus]; D-glucuronate + NADPH -> L-gulonate + NADP+ [Cavia porcellus, Mus musculus, Homo sapiens, Rattus norvegicus, Sus scrofa, Oryctolagus cuniculus]; L-gulonic acid + NADPH <=> D-glucuronic acid + NADP+ [Rattus norvegicus, Sus scrofa, Oryctolagus cuniculus]; p-carboxybenzaldehyde + NADPH <=> p-carboxybenzyl alcohol + NADP+ [Homo sapiens, Rattus norvegicus, Sus scrofa]; p-nitrobenzaldehyde + NADPH <=> p-nitrobenzylalcohol + NADP+ [Homo sapiens, Rattus norvegicus, Sus scrofa, Oryctolagus cuniculus]
Inhibitors (-): 2,3-dimethylsuccinic acid [Homo sapiens, Sus scrofa]; Alrestatin [Homo sapiens]; Alrestatin (AY22,284A) [Rattus norvegicus]; benzodiazepine [Homo sapiens]; carbamazepine [Homo sapiens]; EDTA (lower molecular weight form) [Sus scrofa]; p-mercuribenzoate [Homo sapiens, Sus scrofa]; phenacemide [Homo sapiens]; Phenylmethylsulfonylfluoride (lower molecular weight form) [Sus scrofa]; Sodium barbitone [Sus scrofa]; sodium valproate [Homo sapiens]
Localisation: cytosol [Homo sapiens, Rattus norvegicus, Oryctolagus cuniculus]; mitochondrion [Rattus norvegicus]
Source tissue: brain [Cavia porcellus, Mus musculus, Homo sapiens, Rattus norvegicus, Sus scrofa, Oryctolagus cuniculus]; kidney [Cavia porcellus, Mus musculus, Homo sapiens, Rattus norvegicus, Sus scrofa, Oryctolagus cuniculus]; liver [Cavia porcellus, Mus musculus, Homo sapiens, Rattus norvegicus, Sus scrofa, Oryctolagus cuniculus]; muscle [Homo sapiens, Sus scrofa]
Subunits: monomer [Homo sapiens, Rattus norvegicus, Saccharomyces cerevisiae]; monomer (1 * 38000, SDS-PAGE) [Sus scrofa]; monomer (1 * 36700, SDS-PAGE) [Sus scrofa]; monomer (1 * 40200, SDS-PAGE) [Sus scrofa]; monomer (1 * 36900, SDS-PAGE) [Sus scrofa]; monomer (1 * 41700, SDS-PAGE) [Sus scrofa]
Molecular weight: 25000 Da (gel filtration, ultracentrifugation, specific activity corresponding to molecular weight) [Sus scrofa]; 28500 Da (gel filtration, reductase I) [Sus scrofa]; 30200 Da (ultracentrifugation) [Sus scrofa]; 33000 Da (gel filtration) [Rattus norvegicus, Sus scrofa]; 35000 Da [Homo sapiens]; 35000 Da (liver enzyme, reductase II, gel filtration) [Sus scrofa]; 36000 Da (gel filtration, low-Km reductase) [Sus scrofa]; 36700 Da (1 * 36700, SDS-PAGE) [Sus scrofa]; 36900 Da (1 * 36900, SDS-PAGE) [Sus scrofa]; 38000 Da (1 * 38000, SDS-PAGE) [Sus scrofa]; 40200 Da (SDS-PAGE) [Sus scrofa]; 41700 Da (1 * 41700, SDS-PAGE) [Sus scrofa]; 43700 Da (ultracentrifugation) [Sus scrofa]
Application: medicine [Rattus norvegicus, Sus scrofa]; medicine (brain aldehyde reductase activity is closely associated with pharmalogical actions of drugs affecting the central nervous system, anti-convulsant drugs have inhibitory effects, more work is needed for the mechanism of action of psychoactive drugs and interactions of barbiturates with aldehyde reductase) [Homo sapiens]

Daly, A.K.; Mantle, T.J. Purification and characterization of the multiple forms of aldehyde reductase in ox kidney (1982), Biochem. J., 205, 373-380.
Organisms: Bos taurus, Cavia porcellus, Sus scrofa
Natural substrates and products: D-glucuronate + NADPH <=> L-gulonate + NADP+ [Cavia porcellus, Sus scrofa, Bos taurus]; D-glyceraldehyde + NADPH + H+ <=> glycerol + NADP+ [Cavia porcellus, Sus scrofa]; L-glyceraldehyde + NADPH <=> glycerol + NADP+ [Cavia porcellus, Sus scrofa]; L-gulonic acid + NADP+ <=> D-glucuronic acid + NADPH [Sus scrofa, Bos taurus]; succinic semialdehyde + NADPH + H+ <=> 4-hydroxybutyrate + NADP+ [Sus scrofa, Bos taurus]
Substrates and products: 3-pyridinecarboxaldehyde + NADPH <=> 3-pyridinemethanol + NADP+ [Cavia porcellus, Sus scrofa]; 3-pyridinecarboxaldehyde + NADPH -> 3-pyridinemethanol + NADP+ (AR3) [Bos taurus]; cyclohexanol + NADP+ <=> cyclohexanone + NADPH + H+ [Bos taurus]; cyclohexanone + NADPH -> cyclohexanol + NADP+ [Sus scrofa]; cyclohexanone + NADPH -> cyclohexanol + NADP+ (G2) [Bos taurus]; D-glucuronate + NADPH -> L-gulonate + NADP+ [Cavia porcellus, Sus scrofa]; D-glucuronate + NADPH -> L-gulonate + NADP+ (AR1) [Bos taurus]; D-xylose + NADPH -> ? + NADP+ [Sus scrofa]; D-xylose + NADPH -> ? + NADP+ (AR3) [Bos taurus]; L-gulonic acid + NADPH <=> D-glucuronic acid + NADP+ [Sus scrofa, Bos taurus]; menadione + NADPH -> ? + NADP+ (G2) [Bos taurus]; AR1 is not active with neutral sugars or with ketones, AR3 is capable of reducing neutral sugars, G2 is active with ketones, AR4 is inactive with 15-oxoprostaglandin B1 [Bos taurus]; p-carboxybenzaldehyde + NADPH <=> p-carboxybenzyl alcohol + NADP+ [Sus scrofa]; p-carboxybenzaldehyde + NADPH <=> p-carboxybenzyl alcohol + NADP+ (AR1) [Bos taurus]; p-nitrobenzaldehyde + NADPH <=> p-nitrobenzylalcohol + NADP+ [Sus scrofa]; p-nitrobenzaldehyde + NADPH <=> p-nitrobenzylalcohol + NADP+ (AR1) [Bos taurus]; propane-1,2-diol + NADP+ <=> lactaldehyde + NADPH [Sus scrofa, Bos taurus]; succinic semialdehyde + NADPH + H+ <=> 4-hydroxybutyrate + NADP+ (AR1) [Bos taurus]
Inhibitors (-): benzodiazepine [Bos taurus]; Sodium barbitone [Bos taurus, Sus scrofa]; sodium valproate [Bos taurus]
KM: 0.002 mM for NADPH (AR1) [Bos taurus]; 0.003 mM for NADPH (G2) [Bos taurus]; 0.007 mM for NADPH (AR4) [Bos taurus]; 0.008 mM for NADPH (AR3) [Bos taurus]; 0.008 mM for 3-Pyridinecarboxaldehyde (AR3) [Bos taurus]; 0.0084 mM for p-nitrobenzaldehyde (AR3) [Bos taurus]; 0.009 mM for menadione (AR4) [Bos taurus]; 0.018 mM for p-Carboxybenzaldehyde (AR1) [Bos taurus]; 0.028 mM for Succinic semialdehyde (AR4) [Bos taurus]; 0.029 mM for Succinic semialdehyde (AR1) [Bos taurus]; 0.03 mM for menadione (G2) [Bos taurus]; 0.036 mM for Succinic semialdehyde (G2) [Bos taurus]; 0.064 mM for Succinic semialdehyde (AR3) [Bos taurus]; 0.071 mM for p-nitrobenzaldehyde (AR1) [Bos taurus]; 0.129 mM for p-nitrobenzaldehyde (G2) [Bos taurus]; 0.258 mM for p-Carboxybenzaldehyde (AR3) [Bos taurus]; 0.262 mM for p-nitrobenzaldehyde (AR4) [Bos taurus]; 0.751 mM for 3-Pyridinecarboxaldehyde (G2) [Bos taurus]; 0.934 mM for 3-Pyridinecarboxaldehyde (AR1) [Bos taurus]; 1.18 mM for cyclohexanone (G2) [Bos taurus]; 1.29 mM for D-glucuronic acid (AR1) [Bos taurus]; 2.48 mM for D-glucuronic acid (G2) [Bos taurus]; 2.99 mM for D-glucuronic acid (AR3) [Bos taurus]; 5 mM for 3-Pyridinecarboxaldehyde (AR4) [Bos taurus]; 36.77 mM for cyclohexanone (AR4) [Bos taurus]; 41 mM for xylose (AR3) [Bos taurus]
Specific activity: 0.55 µmol/min/mg (AR3) [Bos taurus]; 8.94 µmol/min/mg (AR1) [Bos taurus]
Localisation: cytosol [Bos taurus]
Source tissue: brain [Cavia porcellus, Sus scrofa, Bos taurus]; kidney [Cavia porcellus, Sus scrofa, Bos taurus]; liver [Cavia porcellus, Sus scrofa, Bos taurus]
Subunits: monomer [Sus scrofa]; monomer (1 * 33500, AR1, SDS-PAGE) [Bos taurus]; monomer (1 * 34700, AR3, SDS-PAGE) [Bos taurus]
Molecular weight: 25500 Da (G2, gel filtration) [Bos taurus]; 26300 Da (gel filtration) [Bos taurus]; 30000 Da [Sus scrofa]; 30000 Da (AR1, gel filtration) [Bos taurus]; 31000 Da (AR3, gel filtration) [Bos taurus]; 33500 Da (1 * 33500, AR1, SDS-PAGE) [Bos taurus]; 34700 Da (1 * 34700, AR3, SDS-PAGE) [Bos taurus]; 56000 Da (AR4, gel filtration) [Bos taurus]
Storage: -20°C AR1 stable for at least 6 months [Bos taurus]; -20°C AR3 loses most of its activity [Bos taurus]; 4°C AR1 loses all activity after storage for 1 month [Bos taurus]; 4°C AR3 stable for at least 1 month in presence of NaN3 [Bos taurus]; 4°C in 0.01% NaN3 stable for at least 1 month, the gel-filtered enzyme is stable for approximately 2 weeks [Bos taurus]

Daly, A.K.; Mantle, T.J. The kinetic mechanism of the major form of ox kidney aldehyde reductase with D-glucuronic acid (1982), Biochem. J., 205, 381-388.
Organisms: Bos taurus, Saccharomyces cerevisiae, Sus scrofa
Natural substrates and products: D-glucuronate + NADPH -> L-gulonate + NADP+ [Sus scrofa, Bos taurus]; D-glyceraldehyde + NADPH + H+ <=> glycerol + NADP+ [Sus scrofa]; L-glyceraldehyde + NADPH <=> glycerol + NADP+ [Sus scrofa]; L-gulonic acid + NADP+ -> D-glucuronic acid + NADPH [Sus scrofa, Bos taurus]; succinic semialdehyde + NADPH + H+ <=> 4-hydroxybutyrate + NADP+ [Sus scrofa, Bos taurus]
Substrates and products: 3-pyridinecarboxaldehyde + NADPH <=> 3-pyridinemethanol + NADP+ [Sus scrofa]; 3-pyridinecarboxaldehyde + NADPH -> 3-pyridinemethanol + NADP+ [Bos taurus]; L-gulonic acid + NADPH -> D-glucuronic acid + NADP+ [Sus scrofa, Bos taurus]; p-nitrobenzaldehyde + NADPH <=> p-nitrobenzylalcohol + NADP+ [Sus scrofa, Bos taurus]
Inhibitors (-): benzoic acid [Bos taurus]; L-Gulonic acid (product inhibition) [Bos taurus]; NADP+ (product inhibition) [Bos taurus]; NADPH (product inhibition) [Bos taurus]; NADPH [Sus scrofa]; sodium valproate [Bos taurus]
Source tissue: kidney [Sus scrofa, Bos taurus]

Branlant, G. Properties of an aldose reductase from pig lens. Comparative studies of an aldehyde reductase from pig lens (1982), Eur. J. Biochem., 129, 99-104.
Organisms: Sus scrofa
Substrates and products: 3-pyridinecarboxaldehyde + NADPH <=> 3-pyridinemethanol + NADP+
Inhibitors (-): 2,3-dimethylsuccinic acid; Diphenic acid; quercetin
Specific activity: 2.5 µmol/min/mg; 4.8 µmol/min/mg (pyridine 3-aldehyde as substrate)
Source tissue: kidney; lens; liver
Subunits: monomer
Storage: 4°C, 6 mg/ml, stable for several months with 10 mM mercaptoethanol

Petrash, J.M.; Srivastava, S.K. Purification and properties of human liver aldehyde reductases (1982), Biochim. Biophys. Acta, 707, 105-114.
Organisms: Bos taurus, Gallus sp., Homo sapiens, Mus musculus, Ovis aries, Rattus norvegicus, Sus scrofa
Substrates and products: 3-pyridinecarboxaldehyde + NADPH <=> 3-pyridinemethanol + NADP+ [Homo sapiens, Rattus norvegicus, Sus scrofa, Ovis aries]; 3-pyridinecarboxaldehyde + NADPH -> 3-pyridinemethanol + NADP+ [Bos taurus, Gallus sp.]; 4-pyridinecarboxaldehyde + NADPH -> 4-pyridinemethanol + NADP+ [Gallus sp.]; benzaldehyde + NADPH -> benzyl alcohol + NADP+ [Homo sapiens]; D-galactose + NADPH -> ? + NADP+ [Homo sapiens]; D-glucuronolactone + NADPH -> ? + NADP+ [Rattus norvegicus, Sus scrofa, Gallus sp.]; D-glyceraldehyde + NADPH + H+ <=> glycerol + NADP+ [Mus musculus, Homo sapiens, Rattus norvegicus, Sus scrofa, Ovis aries, Gallus sp.]; D-xylose + NADPH -> ? + NADP+ [Homo sapiens]; diacetyl + NADPH -> ? + NADP+ [Gallus sp.]; DL-glyceraldehyde + NADPH + H+ <=> glycerol + NADP+ [Homo sapiens]; glycerol + NADP+ <=> DL-glyceraldehyde + NADPH + H+ [Rattus norvegicus, Sus scrofa]; glycolaldehyde + NADPH -> ethane-1,2-diol + NADP+ [Gallus sp.]; indol-3-ylacetaldehyde + NADPH -> indol-3-ethanol + NADP+ [Gallus sp.]; L-glyceraldehyde + NADPH <=> glycerol + NADP+ [Mus musculus, Homo sapiens, Rattus norvegicus, Sus scrofa, Ovis aries, Gallus sp.]; lauryl aldehyde + NADPH -> lauryl alcohol + NADP+ [Gallus sp.]; m-nitrobenzaldehyde + NADPH -> m-nitrobenzylalcohol + NADP+ [Gallus sp.]; methylglyoxal + NADPH -> ? + NADP+ [Gallus sp.]; glucose, galactose, fructose, sorbitol, galactitol, xylitol and glycerol are no substrates [Homo sapiens]; n-butyraldehyde + NADPH <=> n-butanol + NADP+ [Homo sapiens, Sus scrofa, Gallus sp.]; o-nitrobenzaldehyde + NADPH -> o-nitrobenzylalcohol + NADP+ [Gallus sp.]; p-carboxybenzaldehyde + NADPH -> p-carboxybenzyl alcohol + NADP+ [Gallus sp.]; p-nitrobenzaldehyde + NADPH -> p-nitrobenzylalcohol + NADP+ [Homo sapiens, Gallus sp.]; phenylglyoxal + NADPH -> ? + NADP+ [Gallus sp.]; propionaldehyde + NADPH -> propanol + NADP+ [Homo sapiens]; sodium D-glucuronate + NADPH + H+ <=> sodium L-gulonate + NADP+ [Homo sapiens]
Metals and ions: NaCl (100 mM, aldehyde reductase II slightly stimulated) [Homo sapiens]
Inhibitors (-): 3,3'-tetramethylenglutaric acid [Gallus sp., Homo sapiens, Rattus norvegicus]; Alrestatin [Homo sapiens, Ovis aries, Rattus norvegicus]; Chromone [Homo sapiens]; Li2SO4 (aldehyde reductase I inhibited by 86%, aldehyde reductase II is not affected) [Homo sapiens]; p-mercuribenzoate (aldehyde reductase I is more sensitive than aldehyde reductase II) [Homo sapiens]; p-mercuribenzoate [Sus scrofa]; sodium phenobarbital [Bos taurus]; sodium phenobarbital (aldehyde reductase II activity diminished by 84%) [Homo sapiens]; sorbinil [Homo sapiens, Ovis aries, Rattus norvegicus]
KM: 0.008 mM for propionaldehyde (aldehyde reductase I) [Homo sapiens]; 0.013 mM for NADPH (aldehyde reductase II) [Homo sapiens]; 0.022 mM for NADPH (aldehyde reductase I) [Homo sapiens]; 0.023 mM for benzaldehyde (aldehyde reductase I) [Homo sapiens]; 0.029 mM for p-nitrobenzaldehyde (aldehyde reductase I) [Homo sapiens]; 0.034 mM for p-nitrobenzaldehyde (AR2) [Gallus sp.]; 0.042 mM for pyridine 3-aldehyde (AR2) [Gallus sp.]; 0.062 mM for 4-Pyridinecarboxaldehyde (AR2) [Gallus sp.]; 0.062 mM for p-Carboxybenzaldehyde (AR3) [Gallus sp.]; 0.082 mM for m-nitrobenzaldehyde (AR2) [Gallus sp.]; 0.083 mM for Butyraldehyde (aldehyde reductase I) [Homo sapiens]; 0.11 mM for Phenylglyoxal (AR2) [Gallus sp.]; 0.169 mM for p-nitrobenzaldehyde (aldehyde reductase II) [Homo sapiens]; 0.31 mM for laurylaldehyde (AR2) [Gallus sp.]; 0.32 mM for Indole-3-acetaldehyde (AR2) [Gallus sp.]; 0.32 mM for p-Carboxybenzaldehyde (AR2) [Gallus sp.]; 0.606 mM for 3-Pyridinecarboxaldehyde (aldehyde reductase II) [Homo sapiens]; 1.1 mM for n-Butyraldehyde (AR2) [Gallus sp.]; 1.1 mM for p-nitrobenzaldehyde (AR3) [Gallus sp.]; 1.18 mM for 3-Pyridinecarboxaldehyde (aldehyde reductase I) [Homo sapiens]; 1.2 mM for diacetyl (AR2) [Gallus sp.]; 1.3 mM for Phenylglyoxal (AR3) [Gallus sp.]; 1.9 mM for methylglyoxal (AR2) [Gallus sp.]; 2 mM for n-Butyraldehyde (AR3) [Gallus sp.]; 2.8 mM for o-nitrobenzaldehyde (AR2) [Gallus sp.]; 2.9 mM for 3-Pyridinecarboxaldehyde (AR3) [Gallus sp.]; 2.94 mM for DL-glyceraldehyde (aldehyde reductase II) [Homo sapiens]; 2.94 mM for DL-glyceraldehyde (aldehyde reductase II, at pH 7.0 and 37°C) [Homo sapiens]; 2.95 mM for sodium D-glucuronate (aldehyde reductase II) [Homo sapiens]; 2.95 mM for sodium D-glucuronate (aldehyde reductase II, at pH 7.0 and 37°C) [Homo sapiens]; 3 mM for Indole-3-acetaldehyde (AR3) [Gallus sp.]; 3.2 mM for methylglyoxal (AR3) [Gallus sp.]; 4 mM for m-nitrobenzaldehyde (AR3) [Gallus sp.]; 4.6 mM for o-nitrobenzaldehyde (AR3) [Gallus sp.]; 5.2 mM for pyridine 4-aldehyde (AR3) [Gallus sp.]; 7.69 mM for Butyraldehyde (aldehyde reductase II) [Homo sapiens]; 9.09 mM for benzaldehyde (aldehyde reductase II) [Homo sapiens]; 9.9 mM for glycolaldehyde (AR2) [Gallus sp.]; 12.5 mM for DL-glyceraldehyde (aldehyde reductase I) [Homo sapiens]; 12.5 mM for DL-glyceraldehyde (aldehyde reductase I, at pH 7.3 and 37°C) [Homo sapiens]; 14.28 mM for propionaldehyde (aldehyde reductase II) [Homo sapiens]; 500 mM for D-xylose (aldehyde reductase II) [Homo sapiens]; 543 mM for D-galactose (aldehyde reductase II) [Homo sapiens]
Specific activity: 2.47 µmol/min/mg (aldehyde reductase I) [Homo sapiens]; 29.62 µmol/min/mg (aldehyde reductase II) [Homo sapiens]
Source tissue: brain [Mus musculus, Homo sapiens, Rattus norvegicus, Sus scrofa, Bos taurus, Ovis aries, Gallus sp.]; erythrocyte [Homo sapiens]; kidney [Mus musculus, Homo sapiens, Rattus norvegicus, Sus scrofa, Bos taurus, Ovis aries]; liver [Mus musculus, Homo sapiens, Rattus norvegicus, Sus scrofa, Bos taurus, Ovis aries]; placenta [Mus musculus, Homo sapiens, Rattus norvegicus, Sus scrofa, Ovis aries]; seminal vesicle [Mus musculus, Homo sapiens, Rattus norvegicus, Sus scrofa, Ovis aries]
Subunits: dimer (1 * 35000 + 1 * 42000,aldehyde reductase I, SDS-PAGE) [Homo sapiens]; monomer [Rattus norvegicus, Sus scrofa, Bos taurus]; monomer (1 * 33000, aldehyde reductase II, SDS-PAGE) [Homo sapiens]; monomer (1 * 39000, AR1 and AR3, SDS-PAGE) [Gallus sp.]
Molecular weight: 32000 Da [Rattus norvegicus, Bos taurus, Gallus sp.]; 32000 Da (aldehyde reductase II, gel filtration) [Homo sapiens]; 32500 Da (gel filtration, Sephadex G-100) [Homo sapiens]; 33000 Da (1 * 33000, aldehyde reductase II, SDS-PAGE) [Homo sapiens]; 35000 Da (1 * 35000 + 1 * 42000,aldehyde reductase I, SDS-PAGE) [Homo sapiens]; 39000 Da (1 * 39000, AR1 and AR3, SDS-PAGE) [Gallus sp.]; 72000 Da (gel filtration) [Homo sapiens]
pH optimum: 6 [Rattus norvegicus, Gallus sp.]; 6 (aldehyde reductase II) [Homo sapiens]; 6.7-6.8 [Bos taurus]; 6.7-6.8 (aldehyde reductase II) [Homo sapiens]
Storage: 0°C, freezing of the purified enzymes results in almost complete loss of activity, purified aldehyde reductase II is stable in 10 mM sodium phosphate buffer, pH 7, for 2-3 month, but appears to lose activity rapidly thereafter, purified aldehyde reductase I retains enzyme activity in the same buffer for about 3 months, after which enzyme activity declines [Homo sapiens]
Purification: aldehyde reductase I and II [Homo sapiens]
Application: medicine [Rattus norvegicus, Sus scrofa]; medicine (inhibitors alrestatin and sorbinil, possible method of preventing neuropathy and cataractogenesis associated with diabetes) [Homo sapiens]

Markus, H.B.; Raducha, M.; Harris, H. Tissue distribution of mammalian aldose reductase and related enzymes (1983), Biochem. Med., 29, 31-45.
Organisms: Canis lupus familiaris, Cavia porcellus, Cavia porcellus Hartley, Felis sp., Gallus sp., Homo sapiens, Mus musculus, Mus musculus B10.A, Oryctolagus cuniculus, Ovis aries, Rattus norvegicus, Saimiri, Sus scrofa
Natural substrates and products: D-glucuronate + NADPH <=> L-gulonate + NADP+ [Cavia porcellus, Mus musculus, Homo sapiens, Rattus norvegicus, Sus scrofa, Oryctolagus cuniculus, Ovis aries, Canis lupus familiaris, Felis sp., Saimiri, Mus musculus B10.A, Cavia porcellus Hartley]; D-glyceraldehyde + NADPH + H+ <=> glycerol + NADP+ [Cavia porcellus, Mus musculus, Homo sapiens, Rattus norvegicus, Sus scrofa, Oryctolagus cuniculus, Ovis aries, Canis lupus familiaris, Felis sp., Saimiri, Mus musculus B10.A, Cavia porcellus Hartley]; L-glyceraldehyde + NADPH <=> glycerol + NADP+ [Cavia porcellus, Mus musculus, Homo sapiens, Rattus norvegicus, Sus scrofa, Oryctolagus cuniculus, Ovis aries, Canis lupus familiaris, Felis sp., Saimiri, Mus musculus B10.A, Cavia porcellus Hartley]
Substrates and products: 3-pyridinecarboxaldehyde + NADPH <=> 3-pyridinemethanol + NADP+ [Cavia porcellus, Homo sapiens, Rattus norvegicus, Sus scrofa, Oryctolagus cuniculus, Ovis aries, Canis lupus familiaris, Felis sp., Cavia porcellus Hartley]; 3-pyridinecarboxaldehyde + NADPH -> 3-pyridinemethanol + NADP+ [Gallus sp.]; D-glucuronate + NADPH -> L-gulonate + NADP+ [Cavia porcellus, Mus musculus, Homo sapiens, Rattus norvegicus, Sus scrofa, Oryctolagus cuniculus, Ovis aries, Canis lupus familiaris, Gallus sp., Felis sp., Saimiri, Mus musculus B10.A, Cavia porcellus Hartley]; D-glyceraldehyde + NADPH + H+ <=> glycerol + NADP+ [Gallus sp.]; L-glyceraldehyde + NADPH <=> glycerol + NADP+ [Gallus sp.]; p-nitrobenzaldehyde + NADPH <=> p-nitrobenzylalcohol + NADP+ [Homo sapiens, Rattus norvegicus, Sus scrofa, Oryctolagus cuniculus, Ovis aries, Gallus sp.]
Source tissue: brain [Cavia porcellus, Mus musculus, Homo sapiens, Rattus norvegicus, Sus scrofa, Oryctolagus cuniculus, Ovis aries, Canis lupus familiaris, Gallus sp., Felis sp., Saimiri]; heart [Cavia porcellus, Mus musculus, Homo sapiens, Rattus norvegicus, Sus scrofa, Oryctolagus cuniculus, Ovis aries, Canis lupus familiaris, Gallus sp., Felis sp., Saimiri]; kidney [Cavia porcellus, Mus musculus, Homo sapiens, Rattus norvegicus, Sus scrofa, Oryctolagus cuniculus, Ovis aries, Canis lupus familiaris, Felis sp., Saimiri]; lens [Cavia porcellus, Mus musculus, Homo sapiens, Rattus norvegicus, Sus scrofa, Oryctolagus cuniculus, Ovis aries, Canis lupus familiaris, Felis sp., Saimiri]; liver [Cavia porcellus, Mus musculus, Homo sapiens, Rattus norvegicus, Sus scrofa, Oryctolagus cuniculus, Ovis aries, Canis lupus familiaris, Felis sp., Saimiri]; lung [Cavia porcellus, Mus musculus, Homo sapiens, Rattus norvegicus, Sus scrofa, Oryctolagus cuniculus, Ovis aries, Canis lupus familiaris, Gallus sp., Felis sp., Saimiri]; placenta [Cavia porcellus, Mus musculus, Homo sapiens, Rattus norvegicus, Sus scrofa, Oryctolagus cuniculus, Ovis aries, Canis lupus familiaris, Felis sp., Saimiri]; seminal vesicle [Cavia porcellus, Mus musculus, Homo sapiens, Rattus norvegicus, Sus scrofa, Oryctolagus cuniculus, Ovis aries, Canis lupus familiaris, Felis sp., Saimiri]; testis [Cavia porcellus, Mus musculus, Homo sapiens, Rattus norvegicus, Sus scrofa, Oryctolagus cuniculus, Ovis aries, Canis lupus familiaris, Felis sp., Saimiri]

Enzyme: EC 1.1.1.2: alcohol dehydrogenase (NADP+).
Morpeth 1980, Protein: human [Homo sapiens]; rat [Rattus norvegicus]; pig [Sus scrofa]
Turner 1980, Protein: rat; Wistar albino [Rattus norvegicus]; pig [Sus scrofa]
Turner 1980, Names used: daunorubicin reductase [Rattus norvegicus, Sus scrofa]; hexogenate dehydrogenase [Rattus norvegicus]; mevaldate reductase [Rattus norvegicus]
Rivett 1981, Protein: ox [Bos taurus]; human [Homo sapiens]; mouse [Mus musculus]; rat; Wistar albino [Rattus norvegicus]
Sawada 1982, Protein: human [Homo sapiens]; rabbit [Oryctolagus cuniculus]; rat [Rattus norvegicus]; pig [Sus scrofa]
Flynn 1982, Protein: guinea pig [Cavia porcellus]; fruit fly [Drosophila melanogaster]; human [Homo sapiens]; mouse [Mus musculus]; rabbit [Oryctolagus cuniculus]; rat [Rattus norvegicus]; yeast [Saccharomyces cerevisiae]; pig [Sus scrofa]
Flynn 1982, Names used: daunorubicin reductase [Rattus norvegicus, Sus scrofa]; L-hexonate dehydrogenase [Mus musculus, Homo sapiens]
Daly 1982a, Protein: ox [Bos taurus]; guinea pig [Cavia porcellus]; pig [Sus scrofa]
Daly 1982a, Names used: aldehyde/ketone reductase [Cavia porcellus]; hexogenate dehydrogenase [Bos taurus]
Daly 1982b, Protein: ox [Bos taurus]; yeast [Saccharomyces cerevisiae]; pig [Sus scrofa]
Daly 1982b, Names used: yeast alcohol dehydrogenase [Saccharomyces cerevisiae]
Branlant 1982, Protein: pig
Petrash 1982, Protein: bovine [Bos taurus]; chicken [Gallus sp.]; human [Homo sapiens]; mouse [Mus musculus]; sheep; Suffolk-Hampshire [Ovis aries]; rat [Rattus norvegicus]; pig [Sus scrofa]
Petrash 1982, Names used: L-hexonate dehydrogenase [Mus musculus, Homo sapiens, Bos taurus, Ovis aries]
Markus 1983, Protein: dog, beagle, mixed breed [Canis lupus familiaris]; guinea pig; Hartley outbred. [Cavia porcellus]; Hartley outbred. [Cavia porcellus Hartley]; cat, mixed breed [Felis sp.]; chicken [Gallus sp.]; human [Homo sapiens]; mouse; and strains LP/J, CBAxC57, C57L/J, Nude [Mus musculus]; and strains LP/J, CBAxC57, C57L/J, Nude [Mus musculus B10.A]; rabbit; New Zealand albino, New Zealand red, Mixed breed, Chinchilla, Dutch belted [Oryctolagus cuniculus]; sheep; Suffolk-Hampshire [Ovis aries]; rat; FBNxKGH, AugxWF, BNLr-1, LEW, KGH, DA [Rattus norvegicus]; pig [Sus scrofa]
Markus 1983, Names used: ALDR [Homo sapiens]